alpha-Neu5Ac-(2->3)-beta-D-Gal-(1->3)-beta-D-GalNAc-(1->4)-beta-D-Gal-(1->4)-beta-D-Glc-(1<->1')-Cer (Homo sapiens): relations recorded in Recon X
Pathway Commons derived these pairs by rule from the database's reactions. Any PMIDs belong to those reactions, and may not test the pair.

alpha-Neu5Ac-(2->3)-beta-D-Gal-(1->3)-beta-D-GalNAc-(1->4)-beta-D-Gal-(1->4)-beta-D-Glc-(1<->1')-Cer is produced from CMP-N-acetyl-beta-neuraminate(2-) [PMID 9266697]; gibberellin A1(1-) [PMID 9266697].
alpha-Neu5Ac-(2->3)-beta-D-Gal-(1->3)-beta-D-GalNAc-(1->4)-beta-D-Gal-(1->4)-beta-D-Glc-(1<->1')-Cer is used to produce alpha-N-acetylneuraminosyl-(2->3)-beta-D-galactosyl-(1->3)-N-acetyl-beta-D-galactosaminyl-(1->4)-[alpha-N-acetylneuraminosyl-(2->3)]-beta-D-galactosyl-(1->4)-beta-D-glucosyl-(1<->1')-N-acylsphingosine(2-); alpha-Neu5Ac-(2->8)-alpha-Neu5Ac-(2->3)-beta-Gal-(1->3)-beta-GalNAc-(1->4)-beta-Gal-(1->4)-beta-Glc-(1<->1')-Cer [PMID 9199191]; cytidine 5'-monophosphate(2-) [PMID 9199191].
alpha-Neu5Ac-(2->3)-beta-D-Gal-(1->3)-beta-D-GalNAc-(1->4)-beta-D-Gal-(1->4)-beta-D-Glc-(1<->1')-Cer reacts with CMP-N-acetyl-beta-neuraminate(2-) [PMID 9199191].